Reaction: water (CHEBI:15377) + dipeptide zwitterion (CHEBI:90799) => 2 L-alpha-amino acid zwitterion (CHEBI:59869)

Catalytic residues:
- His230 (His229 in PDB 1epw chain A, CATH 3.90.1240.10): metal ligand
- His234 (His233 in PDB 1epw chain A, CATH 3.90.1240.10): metal ligand
- Glu231 (Glu230 in PDB 1epw chain A, CATH 3.90.1240.10): proton acceptor, proton donor
- Glu268 (Glu267 in PDB 1epw chain A, CATH 3.90.1240.10): metal ligand
- Arg370 (Arg369 in PDB 1epw chain A, CATH 3.90.1240.10): electrostatic stabiliser

Mechanism proposal 1 (rating 3 of 3): Glu231 is abase which deprotonates water and in conjugation with polarization by Zn2+ activates water so that it can act as a nucleophile and attack the carbonyl of the peptide bond. Arg369 and Zn2+ stabilise the transition state by interacting with the negatively charged carbonyl oxygen atom of the tetrahedral intermediate. The collapse of the oxyanion results in the cleavage of the peptide bond and the kinetically favoured products of this reaction are the carboxyanion and the amine cation, thus in a final step the N-terminal amine deprotonates the C-terminal carboxyacid.
Step 1. Glu231 deprotonates water which then attacks the peptide bond in a nucleophilic addition. This results in the oxyanion coordinating to the Zinc. Arg369 stabilises the transition state by interacting with the negatively charged carbonyl of the tetrahedral intermediate.
Step 2. The oxyanion initiates an elimination that results in the cleavage of the peptide bond. The N-terminal product accepts a proton from Glu231.
Step 3. The N-terminal product deprotonates the C-terminal product to produce kinetically favourable products.
Chemical components: bimolecular nucleophilic addition, native state of cofactor regenerated, native state of enzyme regenerated, overall product formed, rate-determining step, coordination, unimolecular elimination by the conjugate base, intermediate collapse, decoordination from a metal ion, cofactor used, coordination to a metal ion, heterolysis, overall reactant used, intermediate formation, proton transfer
References: (PMID:10932255); (PMID:1429690); (PMID:11700044); (PMID:15027050); (PMID:18213512); (PMID:15592454)

The enzyme is bontoxilysin (EC 3.4.24.69), M-CSA entry 626. Reference protein: botB (P10844) of Clostridium botulinum.
Botulinum neurotoxin acts by inhibiting neurotransmitter release. It binds to peripheral neuronal synapses, is internalised and moves by retrograde transport up the axon into the spinal cord where it can move between postsynaptic and presynaptic neurons. It disrupts neurotransmitter release by acting as a zinc endopeptidase that cleaves the 76-Gln-|-Phe-77 bond of synaptobrevin-2(Sb2), one of three SNARE proteins involved in neuronal synaptic vesicle fusion. There are in total 7 serotypes of botulinum neurotoxin. All seven serotypes possess an identical Zn2+-binding motif, HEXXH, but are unique either in substrate selection or in their cleavage site. Their catalytic domains share high degree of sequence homology and holotoxin structures of serotype A and serotype B have been reported to be structurally similar. Botulinum belongs to the same class of neurotoxin with tetanus neurotoxin and they share significant sequence homology. They possess similar structural and functional domains and have a similar mechanism of toxicity. However, Botulinum neurotoxins acts at the neuromuscular junction causing flaccid paralysis by inhibiting the release of acetylcholine into the synapse, while tetanus toxin acts at the central nervous system causing spastic paralysis. In addition botulinum neurotoxin is the protein also known as Botox which is widely used in the cosmetics industry for the reduction of facial wrinkles through relaxation of the muscles.
